dacha (ZFIN:ZDB-GENE-020402-3)
Organism: Danio rerio
Type: Gene Ontology causal activity model

Annotated activities:
- dacha acts causally upstream of or within inner ear development [mutant phenotype: PMID 17035528]